# Wnt/LRP6 Signalling (PW090973)

Organism: Homo sapiens
Category: Signaling

## Summary
Canonical Wnt/β-catenin signaling has central roles in development and diseases, and is initiated by the action of the frizzled (Fz) receptor, its coreceptor LDL receptor-related protein 6 (Lrp6), and the cytoplasmic dishevelled (Dvl) protein. The functional relationships among Fz, Lrp6 and Dvl have long been enigmatic. Wnt-induced Lrp6 phosphorylation via glycogen synthase kinase 3 (Gsk3) initiates Wnt/β-catenin signaling. Both Fz and Dvl functions are critical for Wnt-induced Lrp6 phosphorylation through Fz-Lrp6 interaction.

## Proteins
Kremen protein 2 (KREMEN2, Q8NCW0); Dickkopf-related protein 2 (DKK2, Q9UBU2); Dickkopf-related protein 1 (DKK1, O94907); Frizzled-1 (FZD1, Q9UP38); Frizzled-2 (FZD2, Q14332); Frizzled-3 (FZD3, Q9NPG1); Frizzled-4 (FZD4, Q9ULV1); Frizzled-5 (FZD5, Q13467); Frizzled-6 (FZD6, O60353); Frizzled-7 (FZD7, O75084); Frizzled-8 (FZD8, Q9H461); Frizzled-9 (FZD9, O00144); Frizzled-10 (FZD10, Q9ULW2); Protein Wnt-8a (WNT8A, Q9H1J5); Low-density lipoprotein receptor-related protein 6 (LRP6, O75581)

## Compounds and other labels in the diagram
Activation; Inhibition; no WNT binding to Frizzled; WNT binding to Frizzled

## References
PMID 18077588, PMID 27568239